SPTSSB: pathway-derived functional interactions
Reactome functional interaction network. Organism: Homo sapiens.

- SPTSSB is functionally linked, without direction, to [same complex] SPTLC1, SPTLC2, SPTLC3.
- SPTSSB is inhibited by (-) [inhibition] ORMDL1, ORMDL2, ORMDL3.